Pathway figure: Lysosomal peptidases in glioma immune escape: underlying mechanisms and therapeutic strategies
Paper: The role of lysosomal peptidases in glioma immune escape: underlying mechanisms and therapeutic strategies. Hao Liu, et al. Front Immunol. 2023;14:1154146. PMC10311646, F2

Caption: Lysosomal peptidases mediate immune evading primarily by regulating TAMs, MDSCs, and cytokines (e.g.TNF-α,VEGF,IL-6,IL-10 etc.). Lysosomal peptidases stimulates TAMs through gamma-enolase and PI3K/AKT signaling pathway to activate autophagy and regulate glycolysis and lipid metabolism, stimulates immune cells to produce cytokines such as TNF-α, VEGF,IL-6 and IL-10. On the one hand, these cytokines act on TAMs and MDSCs and regulate their function; on the other hand, they activate the signaling pathways TNF-α/p38MAPK and PI3K/AKT/mTOR. lysosomal peptidasesto stimulate the production of IL1-β by MDSCs and inhibit the function of cathepsin L and NK cells. The inflammasome also has this effect. The above three pathways jointly promote the proliferation of glioma cells, the formation of tumor neovascularization and the degradation of extracellular matrix. Eventually, glioma invasion and metastasis occur and immune escape occurs. This figure has been created with https://app.biorender.com (accessed on 19 January 2023).
